Schematic diagram showing key nuclei and pathways involved in addiction with strong participation of nAChRs
Nicotinic Acetylcholine Receptor Dysfunction in Addiction and in Some Neurodegenerative and Neuropsychiatric Diseases. Ana Sofía Vallés, et al. Cells. 2023 Aug;12(16). PMC10453526, F1

Schematic diagram showing key nuclei and pathways involved in addiction with strong participation of nAChRs. Nicotine binding to α7 and α4β2 nAChRs at the ventral tegmental area (VTA) promotes the initiation of addictive behavior by favoring the release of dopamine (DA) in the nucleus accumbens (NAc)
